Paf complex

Organism: Homo sapiens

Subunits:
Parafibromin (CDC73, UniProt Q6P1J9). Tumor suppressor probably involved in transcriptional and post-transcriptional control pathways. May be involved in cell cycle progression through the regulation of cyclin D1/PRAD1 expression. Component of the PAF1 complex (PAF1C) which has multiple functions during transcription by RNA polymerase II and is implicated in regulation of development and maintenance of embryonic stem cell pluripotency. PAF1C associates with RNA polymerase II through interaction with POLR2A CTD non-phosphorylated and 'Ser-2'- and 'Ser-5'-phosphorylated forms and is involved in transcriptional elongation, acting both indepentently and synergistically with TCEA1 and in cooperation with the DSIF complex and HTATSF1. PAF1C is required for transcription of Hox and Wnt target genes. PAF1C is involved in hematopoiesis and stimulates transcriptional activity of KMT2A/MLL1; it promotes leukemogenesis through association with KMT2A/MLL1-rearranged oncoproteins, such as KMT2A/MLL1-MLLT3/AF9 and KMT2A/MLL1-MLLT1/ENL. PAF1C is involved in histone modifications such as ubiquitination of histone H2B and methylation on histone H3 'Lys-4' (H3K4me3). PAF1C recruits the RNF20/40 E3 ubiquitin-protein ligase complex and the E2 enzyme UBE2A or UBE2B to chromatin which mediate monoubiquitination of 'Lys-120' of histone H2B (H2BK120ub1); UB2A/B-mediated H2B ubiquitination is proposed to be coupled to transcription. PAF1C is involved in mRNA 3' end formation probably through association with cleavage and poly(A) factors. In case of infection by influenza A strain H3N2, PAF1C associates with viral NS1 protein, thereby regulating gene transcription. Connects PAF1C with the cleavage and polyadenylation specificity factor (CPSF) complex and the cleavage stimulation factor (CSTF) complex, and with Wnt signaling. Involved in polyadenylation of mRNA precursors.
RNA polymerase-associated protein CTR9 homolog (CTR9, UniProt Q6PD62). Component of the PAF1 complex (PAF1C) which has multiple functions during transcription by RNA polymerase II and is implicated in regulation of development and maintenance of embryonic stem cell pluripotency. PAF1C associates with RNA polymerase II through interaction with POLR2A CTD non-phosphorylated and 'Ser-2'- and 'Ser-5'-phosphorylated forms and is involved in transcriptional elongation, acting both indepentently and synergistically with TCEA1 and in cooperation with the DSIF complex and HTATSF1. PAF1C is required for transcription of Hox and Wnt target genes. PAF1C is involved in hematopoiesis and stimulates transcriptional activity of KMT2A/MLL1; it promotes leukemogenesis through association with KMT2A/MLL1-rearranged oncoproteins, such as KMT2A/MLL1-MLLT3/AF9 and KMT2A/MLL1-MLLT1/ENL. PAF1C is involved in histone modifications such as ubiquitination of histone H2B and methylation on histone H3 'Lys-4' (H3K4me3). PAF1C recruits the RNF20/40 E3 ubiquitin-protein ligase complex and the E2 enzyme UBE2A or UBE2B to chromatin which mediate monoubiquitination of 'Lys-120' of histone H2B (H2BK120ub1); UB2A/B-mediated H2B ubiquitination is proposed to be coupled to transcription. PAF1C is involved in mRNA 3' end formation probably through association with cleavage and poly(A) factors. In case of infection by influenza A strain H3N2, PAF1C associates with viral NS1 protein, thereby regulating gene transcription. Required for mono- and trimethylation on histone H3 'Lys-4' (H3K4me3) and dimethylation on histone H3 'Lys-79' (H3K4me3). Required for Hox gene transcription. Required for the trimethylation of histone H3 'Lys-4' (H3K4me3) on genes involved in stem cell pluripotency; this function is synergistic with CXXC1 indicative for an involvement of the SET1 complex. Involved in transcriptional regulation of IL6-responsive genes and in JAK-STAT pathway; may regulate DNA-association of STAT3 (By similarity).
RNA polymerase-associated protein LEO1 (LEO1, UniProt Q8WVC0). Component of the PAF1 complex (PAF1C) which has multiple functions during transcription by RNA polymerase II and is implicated in regulation of development and maintenance of embryonic stem cell pluripotency. PAF1C associates with RNA polymerase II through interaction with POLR2A CTD non-phosphorylated and 'Ser-2'- and 'Ser-5'-phosphorylated forms and is involved in transcriptional elongation, acting both indepentently and synergistically with TCEA1 and in cooperation with the DSIF complex and HTATSF1. PAF1C is required for transcription of Hox and Wnt target genes. PAF1C is involved in hematopoiesis and stimulates transcriptional activity of KMT2A/MLL1; it promotes leukemogenesis through association with KMT2A/MLL1-rearranged oncoproteins, such as KMT2A/MLL1-MLLT3/AF9 and KMT2A/MLL1-MLLT1/ENL. PAF1C is involved in histone modifications such as ubiquitination of histone H2B and methylation on histone H3 'Lys-4' (H3K4me3). PAF1C recruits the RNF20/40 E3 ubiquitin-protein ligase complex and the E2 enzyme UBE2A or UBE2B to chromatin which mediate monoubiquitination of 'Lys-120' of histone H2B (H2BK120ub1); UB2A/B-mediated H2B ubiquitination is proposed to be coupled to transcription. PAF1C is involved in mRNA 3' end formation probably through association with cleavage and poly(A) factors. In case of infection by influenza A strain H3N2, PAF1C associates with viral NS1 protein, thereby regulating gene transcription. Involved in polyadenylation of mRNA precursors. Connects PAF1C to Wnt signaling.
RNA polymerase II-associated factor 1 homolog (PAF1, UniProt Q8N7H5). Component of the PAF1 complex (PAF1C) which has multiple functions during transcription by RNA polymerase II and is implicated in regulation of development and maintenance of embryonic stem cell pluripotency. PAF1C associates with RNA polymerase II through interaction with POLR2A CTD non-phosphorylated and 'Ser-2'- and 'Ser-5'-phosphorylated forms and is involved in transcriptional elongation, acting both indepentently and synergistically with TCEA1 and in cooperation with the DSIF complex and HTATSF1. PAF1C is required for transcription of Hox and Wnt target genes. PAF1C is involved in hematopoiesis and stimulates transcriptional activity of KMT2A/MLL1; it promotes leukemogenesis through association with KMT2A/MLL1-rearranged oncoproteins, such as KMT2A/MLL1-MLLT3/AF9 and KMT2A/MLL1-MLLT1/ENL. PAF1C is involved in histone modifications such as ubiquitination of histone H2B and methylation on histone H3 'Lys-4' (H3K4me3). PAF1C recruits the RNF20/40 E3 ubiquitin-protein ligase complex and the E2 enzyme UBE2A or UBE2B to chromatin which mediate monoubiquitination of 'Lys-120' of histone H2B (H2BK120ub1); UB2A/B-mediated H2B ubiquitination is proposed to be coupled to transcription. PAF1C is involved in mRNA 3' end formation probably through association with cleavage and poly(A) factors. In case of infection by influenza A strain H3N2, PAF1C associates with viral NS1 protein, thereby regulating gene transcription. Connects PAF1C with the RNF20/40 E3 ubiquitin-protein ligase complex. Involved in polyadenylation of mRNA precursors. Has oncogenic activity in vivo and in vitro.
WD repeat-containing protein 61 (WDR61, UniProt Q9GZS3). Component of the PAF1 complex (PAF1C) which has multiple functions during transcription by RNA polymerase II and is implicated in regulation of development and maintenance of embryonic stem cell pluripotency. PAF1C associates with RNA polymerase II through interaction with POLR2A CTD non-phosphorylated and 'Ser-2'- and 'Ser-5'-phosphorylated forms and is involved in transcriptional elongation, acting both indepentently and synergistically with TCEA1 and in cooperation with the DSIF complex and HTATSF1. PAF1C is required for transcription of Hox and Wnt target genes. PAF1C is involved in hematopoiesis and stimulates transcriptional activity of KMT2A/MLL1; it promotes leukemogenesis through association with KMT2A/MLL1-rearranged oncoproteins, such as KMT2A/MLL1-MLLT3/AF9 and KMT2A/MLL1-MLLT1/ENL. PAF1C is involved in histone modifications such as ubiquitination of histone H2B and methylation on histone H3 'Lys-4' (H3K4me3). PAF1C recruits the RNF20/40 E3 ubiquitin-protein ligase complex and the E2 enzyme UBE2A or UBE2B to chromatin which mediate monoubiquitination of 'Lys-120' of histone H2B (H2BK120ub1); UB2A/B-mediated H2B ubiquitination is proposed to be coupled to transcription. PAF1C is involved in mRNA 3' end formation probably through association with cleavage and poly(A) factors. In case of infection by influenza A strain H3N2, PAF1C associates with viral NS1 protein, thereby regulating gene transcription. Required for mono- and trimethylation on histone H3 'Lys-4' (H3K4me3), dimethylation on histone H3 'Lys-79' (H3K4me3). Required for Hox gene transcription. Component of the SKI complex which is thought to be involved in exosome-mediated RNA decay and associates with transcriptionally active genes in a manner dependent on PAF1C.